OSM signaling pathway involving IL6ST-LIFR receptor complex (human)
Organism: Homo sapiens
Type: Gene Ontology causal activity model

Activities:
1. cytokine activity, enabled by OSM [PMID 10997905, PMID 8999038, PMID 9188471]
   input: IL6ST [PMID 39532904]; LIFR [PMID 39532904]
   occurs in: extracellular region [PMID 10997905]
   part of: oncostatin-M-mediated signaling pathway [PMID 10997905, PMID 9188471]
   directly positively regulates (+) step 2 (type II oncostatin-M receptor complex oncostatin-M receptor activity) [PMID 10997905, PMID 39532904, PMID 8999038, PMID 9188471]

2. oncostatin-M receptor activity, enabled by type II oncostatin-M receptor complex (made of IL6ST, LIFR) [PMID 39532904]
   input: JAK1 [PMID 8272873, PMID 9188471]; JAK2 [PMID 8272873, PMID 9188471]
   occurs in: plasma membrane [PMID 39532904]
   part of: oncostatin-M-mediated signaling pathway [PMID 9188471]
   directly positively regulates (+) step 4 (JAK1 protein tyrosine kinase activity) [PMID 8272873, PMID 9188471]; step 3 (JAK2 protein tyrosine kinase activity) [PMID 8272873, PMID 9188471]

3. protein tyrosine kinase activity, enabled by JAK2 [PMID 9618263]
   input: STAT3 [PMID 9188471, PMID 9618263]
   occurs in: cytoplasmic side of plasma membrane [PMID 8272873]
   part of: cell surface receptor signaling pathway via JAK-STAT (part of oncostatin-M-mediated signaling pathway) [PMID 11294841, PMID 9188471]
   directly positively regulates (+) step 5 (STAT3 DNA-binding transcription factor activity, RNA polymerase II-specific) [PMID 9188471, PMID 9618263]

4. protein tyrosine kinase activity, enabled by JAK1 [PMID 1848670]
   input: STAT3 [PMID 32750333, PMID 9188471]
   occurs in: cytoplasmic side of plasma membrane [PMID 1848670]
   part of: cell surface receptor signaling pathway via JAK-STAT (part of oncostatin-M-mediated signaling pathway) [PMID 11294841, PMID 9188471]
   directly positively regulates (+) step 5 (STAT3 DNA-binding transcription factor activity, RNA polymerase II-specific) [PMID 1848670, PMID 9188471]

5. DNA-binding transcription factor activity, RNA polymerase II-specific, enabled by STAT3 [PMID 32929201]
   occurs in: nucleus [PMID 16285960]
   part of: oncostatin-M-mediated signaling pathway [PMID 9188471]

Gene products: IL6ST, JAK1, JAK2, LIFR, OSM, STAT3